Kinetic measurements of one enzymatic reaction
Zea mays: cytokinin dehydrogenase (EC 1.5.99.12).
  forward direction; rate law Ternary Complex Mechanism; recombinant; pH 6.5, 37 °C; concentration(Rosmaric acid) 0.0005 M, concentration(N6-(delta2-Isopentenyl)-adenine) 0.00015 M, concentration(unknown compound) 4.5e-09 to 7.3e-07 M, kcat 0.4 s^-1
Also curated for: Zea mays EC 1.5.99.12 cytokinin dehydrogenase (PMID 14965342).

Reaction: H2O + N6-(delta2-Isopentenyl)-adenine + Rosmaric acid <-> Adenine + Reduced acceptor + 3-Methylbut-2-enal (SABIO-RK)
MetaNetX Reaction: MNXR132866